# 3,6,6'-Tris-(hydroxy)phthioceranyl-2-palmitoyl(stearoyl)-2'-sulfo-alpha,alpha-trehalose
KEGG compound C22095

[Reactions]
  3 3'-(Hydroxy)phthioceranyl-2'-palmitoyl(stearoyl)-2-O-sulfo-alpha,alpha-trehalose <=> 3,6,6'-Tris-(hydroxy)phthioceranyl-2-palmitoyl(stearoyl)-2'-sulfo-alpha,alpha-trehalose + 2 2'-Palmitoyl/stearoyl-2-O-sulfo-alpha,alpha-trehalose (R12348, EC 2.3.1.284)
